2-n-octyl-4-isothiazolin-3-one
Mus musculus, Comparative Toxicogenomics Database, MeSH C035331

2-n-octyl-4-isothiazolin-3-one results in decreased expression of protein:
- Cldn5, Tjp1 (PMID 33806369)

2-n-octyl-4-isothiazolin-3-one results in increased activity of protein:
- Casp3 (PMID 33806369)

Effects on cell and tissue processes:
- 2-n-octyl-4-isothiazolin-3-one results in increased activation of cysteine-type endopeptidase activity involved in apoptotic process, in Blood-Brain Barrier, Endothelial Cells, Cell Line (PMID 33806369)
- 2-n-octyl-4-isothiazolin-3-one results in decreased mitochondrion morphogenesis, in Blood-Brain Barrier, Endothelial Cells, Cell Line, Mitochondria (PMID 33806369)
- 2-n-octyl-4-isothiazolin-3-one results in increased positive regulation of mitophagy, in Blood-Brain Barrier, Endothelial Cells, Cell Line, Mitochondria (PMID 33806369)
- 2-n-octyl-4-isothiazolin-3-one affects regulation of blood-brain barrier permeability, in Blood-Brain Barrier, Endothelial Cells, Cell Line (PMID 33806369)
- Acetylcysteine inhibits the reaction [2-n-octyl-4-isothiazolin-3-one affects regulation of blood-brain barrier permeability], in Blood-Brain Barrier, Endothelial Cells, Cell Line (PMID 33806369)
- 2-n-octyl-4-isothiazolin-3-one affects regulation of mitochondrial ATP synthesis coupled proton transport, in Blood-Brain Barrier, Endothelial Cells, Cell Line, Mitochondria, Mitochondrial Membranes (PMID 33806369)
- Acetylcysteine inhibits the reaction [2-n-octyl-4-isothiazolin-3-one affects regulation of mitochondrial ATP synthesis coupled proton transport], in Blood-Brain Barrier, Endothelial Cells, Cell Line, Mitochondria, Mitochondrial Membranes (PMID 33806369)
- 2-n-octyl-4-isothiazolin-3-one affects regulation of mitochondrial membrane potential, in Blood-Brain Barrier, Endothelial Cells, Cell Line, Mitochondria, Mitochondrial Membranes (PMID 33806369)
